Organism: Salmonella agona (strain SL483)

Sub-pathway: L-glutamate 5-semialdehyde from L-glutamate
Step 1 of 2: Glutamate 5-kinase, gene proB (SeAg_B0356), UniProt B5EWK5, EC 2.7.2.11
  L-glutamate + ATP = L-glutamyl 5-phosphate + ADP [RHEA:14877]
  Location: Cytoplasm
  Evidence for the pathway: by sequence model
Step 2 of 2: Gamma-glutamyl phosphate reductase, gene proA (SeAg_B0357), UniProt B5EWK6, EC 1.2.1.41
  L-glutamate 5-semialdehyde + phosphate + NADP(+) = L-glutamyl 5-phosphate + NADPH + H(+) [RHEA:19541]
  Location: Cytoplasm
  Function: Catalyzes the NADPH-dependent reduction of L-glutamate 5-phosphate into L-glutamate 5-semialdehyde and phosphate. The product spontaneously undergoes cyclization to form 1-pyrroline-5-carboxylate.
  Evidence for the pathway: by sequence model

Pathway: L-proline biosynthesis (amino-acid biosynthesis) in Salmonella agona (strain SL483).
